Proposed roles of mesaconyl-CoA hydratase/Beta-methylmalyl-CoA dehydratase in two bacterial pathways of central carbon metabolism
Mesaconyl-Coenzyme A Hydratase, a New Enzyme of Two Central Carbon Metabolic Pathways in Bacteria . Jan Zarzycki, et al. J Bacteriol. 2008 Feb;190(4):1366-1374. PMC2238226, F1

Proposed roles of mesaconyl-CoA hydratase/β-methylmalyl-CoA dehydratase in two bacterial pathways of central carbon metabolism. The boxes mark the postulated reactions catalyzed by the enzyme. (A) Proposed 3-hydroxypropionate cycle of autotrophic CO2 fixation in C. aurantiacus. 1, acetyl-CoA carboxylase; 2, malonyl-CoA reductase; 3, propionyl-CoA synthase; 4, propionyl-CoA carboxylase; 5, methylmalonyl-CoA epimerase; 6, methylmalonyl-CoA mutase; 7, succinyl-CoA:l-malate CoA transferase; 8, succinate dehydrogenase; 9, fumarate hydratase; 10, l-malyl-CoA lyase/β-methylmalyl-CoA lyase; 11, mesaconyl-CoA hydratase; 12, unknown reactions; 13, succinyl-CoA:citramalate CoA-transferase; 14, citramalyl-CoA-lyase. (B) Proposed alternate glyoxylate cycle for acetate assimilation in isocitrate-lyase-negative bacteria, such as R. sphaeroides. This pathway, termed the ethylmalonyl-CoA pathway, also serves to assimilate acetyl-CoA produced from methanol and CO2 in methylotrophic bacteria, such as M. extorquens, which uses the serine cycle for formaldehyde fixation during growth on methanol. 1, β-ketothiolase; 2, acetoacetyl-CoA reductase; 3, crotonase; 4, crotonyl-CoA carboxylase/reductase; 5, ethylmalonyl-CoA mutase; 6, methylsuccinyl-CoA dehydrogenase; 7, mesaconyl-CoA hydratase; 8, l-malyl-CoA lyase/β-methylmalyl-CoA lyase; 9, malyl-CoA hydrolase; 10, propionyl-CoA carboxylase; 11, methylmalonyl-CoA epimerase; 12, methylmalonyl-CoA mutase.
